BRD3 and lncRNA DIGIT form phase-separated condensates to induce endoderm cell differentiation (Human).
GO-CAM causal activity model. Organism: Homo sapiens.
Gene products: BRD3, EP300, URS0000A77281_9606

Activities in causal order:
1. histone H3K18 acetyltransferase activity, enabled by EP300 [direct assay: PMID 21131905]
   occurs in: chromatin [PMID 21084751]
   part of: positive regulation of transcription by RNA polymerase II [PMID 21131905]
   provides input for step 4 (BRD3 histone reader activity) [direct assay: PMID 21131905]

2. protein binding, enabled by URS0000A77281_9606 [direct assay: PMID 32895492]
   input: BRD3 [PMID 32895492]
   part of: endodermal cell differentiation [PMID 32895492]
   directly positively regulates (+) step 3 (BRD3 molecular condensate scaffold activity) [direct assay: PMID 32895492]

3. molecular condensate scaffold activity, enabled by BRD3 [direct assay: PMID 32895492]
   occurs in: chromatin [PMID 32895492]
   part of: endodermal cell differentiation [PMID 32895492]
   directly positively regulates (+) step 4 (BRD3 histone reader activity) [direct assay: PMID 32895492]

4. histone reader activity, enabled by BRD3 [direct assay: PMID 32895492]
   occurs in: chromatin [PMID 32895492]
   part of: positive regulation of transcription by RNA polymerase II (part of endodermal cell differentiation) [PMID 32895492]